Ortholog: major curlin subunit
KEGG ortholog K04334
Symbol: csgA

Pathways
  Biofilm formation - Escherichia coli (map02026)

Functional classification
  KEGG Orthology (KO) > Brite Hierarchies > Protein families: signaling and cellular processes > Secretion system
  Secretion system > Extracellular nucleation-precipitation pathway > Curli assembly protein

Genes in model organisms
  Escherichia coli K-12 MG1655: csgA

References
  Barnhart MM and Chapman MR. Curli biogenesis and function. Annu Rev Microbiol 60:131-47 (2006) doi:10.1146/annurev.micro.60.080805.142106
